Organism: Homo sapiens

Causal relations, from stimulus to outcome:
(R)-adrenaline (small molecule) up-regulates ADRB2 by chemical activation.
  Evidence (PMID 22863277; Homo sapiens): In contrast, stimulation of gs-coupled receptors by glucagon or epinephrine activates lats1/2 kinase activity, thereby inhibiting yap function.

ADRB2 (Beta-2 adrenergic receptor) up-regulates the activity of GNAS by binding.
  Evidence (PMID 14500986; Homo sapiens): We have found that signaling via the erythrocyte beta2-adrenergic receptor and heterotrimeric guanine nucleotide-binding protein (Galphas) regulated the entry of the human malaria parasite Plasmodium falciparum.
  Evidence (PMID 31160049; Homo sapiens; GPCR-Ga dataset): Here we systematically quantified ligand-induced interactions between 148 GPCRs and all 11 unique G alpha subunit C-termini. For each receptor, we probed chimeric G alpha subunit activation via a transforming growth factor-alpha (TGF alpha) shedding response in HEK293 cells lacking endogenous Gq/11- and G12/13- signaling.   We defined positive coupling if any member of the subfamily scored LogRAi ≥ -1 and negative coupling if all of the members scored LogRAi < -1 (Figure 3A-B). ROC analysis gives AUC = 0.78 (Figure S4A) when considering high-confidence known coupling data and suggested a threshold of LogRAi ≥ -1.0 for defining true couplings.   The score associated to this interaction has a LogRAi ≥ -1.0.
  Evidence (PMID 31142646; Homo sapiens, HEK-293A cell; Subtype(s): GsL; Source: Lambert; Cell line: HEK293 (Lambert); % of 1' G protein subtype (GproteinDb merged): 100%): Here, we directly assess coupling between 14 representative GPCRs and 16 Gα subunits, including one wild-type Gα subunit from each of the four families and 12 chimeras with exchanged C termini. We use a sensitive bioluminescence resonance energy transfer (BRET) assay that provides control over both ligand and nucleotide binding, and allows direct comparison across G protein families. We find that the Gs- and Gq-coupled receptors we studied are relatively promiscuous and always couple to some extent to Gi1 heterotrimers. In contrast, Gi-coupled receptors are more selective. Our results with Gα subunit chimeras show that the Gα C terminus is important for coupling selectivity, but no more so than the Gα subunit core.
  Evidence (PMID 35302493; Homo sapiens, HEK-293A cell; Subtype(s): GsL, GsS; Source: Bouvier, Lambert, Martemyanov, Roth; Cell line: HEK293T (Bouvier, Martemyanov, Roth); HEK293 (Lambert); % of 1' G protein subtype (GproteinDb merged): 96%): This study describes the development and validation of a genetically encoded ebBRET-based biosensor platform allowing live-cell mapping of GPCR-G protein coupling preferences covering 12 heterotrimeric G proteins. Profiling of 100 therapeutically relevant human GPCRs resulted in 1500 pathway-specific concentration-response curves and revealed a great diversity of coupling profiles ranging from exquisite selectivity to broad promiscuity.In our dataset, which is the first using unmodified GPCRs and Gα proteins (except for Gs), 29% of the receptors coupled to only one family, whereas others displayed more promiscuity by coupling to 2, 3, or 4 families (36%, 25%, and 10%, respectively).
  Evidence (PMID 37742189; Homo sapiens, HEK-293A cell; Subtype(s): GsL, GsS; Source: Bouvier, Lambert, Martemyanov, Roth; Cell line: HEK293T (Bouvier, Martemyanov, Roth); HEK293 (Lambert); % of 1' G protein subtype (GproteinDb merged): 96%): Here, we quantitatively measure the enzymatic activity of GPCRs in living cells and reveal the G protein selectivity of 124 GPCRs with the exact rank order of their G protein preference. Using this information, we establish a classification of GPCRs by functional selectivity, discover the existence of a G12/13-coupled receptor, G15-coupled receptors, and a variety of subclasses for Gi/o-, Gq-, and Gs-coupled receptors, culminating in development of the predictive algorithm of G protein selectivity.

GNAS (Guanine nucleotide-binding protein G(s) subunit alpha isoforms short) up-regulates the quantity of 3',5'-cyclic AMP (small molecule) (indirect).
  Evidence (PMID 12145344; Homo sapiens): HETEROTRIMERIC G PROTEINS are essential for cell signaling throughout the body. The stimulatory G protein, Gs, couples activation of a host of different transmembrane receptors to adenylyl cyclase stimulation, leading to intracellular generation of cAMP

GNAS up-regulates the activity of ADCY1 by binding.
  Evidence (PMID 17652154; Homo sapiens): Because adenylyl cyclases are directly activated by G(s)alpha and the carboxyl termini of the various Galpha proteins determine their receptor coupling specificity, we proposed a set of chimeric G(s)alpha where the COOH-terminal five amino acids are replaced by those of other Galpha proteins and used these to dissect the potential Galpha linked to a given GPCR

3',5'-cyclic AMP (small molecule) up-regulates PRKACA by chemical activation.
  Evidence (PMID 22863277; Homo sapiens, HEK-293 cell): The cAMP signaling cascade can activate protein kinase a (PKA)
  Evidence (PMID 16293724; Homo sapiens): Pge2 receptors are coupled to the G protein Gs, which causes accumulation of cyclic adenosine monophosphate (cAMP) and activates protein kinase a (PKA), we confirmed that PGE2 treatment or transfection of cells with the active catalytic subunit of PKA also stimulated the activity of a cAMP-responsive-element driven reporter gene (CRE-luc).

ADCY1 (Adenylate cyclase type 1) up-regulates 3',5'-cyclic AMP (small molecule) by chemical modification.
  Evidence (PMID 17251915; Homo sapiens): Typically Gas stimulates adenylyl cyclase and increases levels of cyclic amp (camp), whereas galfai inhibits adenylyl cyclase and lowers camp levels, and members of the galfaq family bind to and activate phospholipase c (plc), which cleaves phosphatidylinositol bisphosphate (pip2) into diacylglycerol and inositol triphosphate (ip3). The gbeta subunits and ggamma subunits function as a dimer to activate many molecules, including phospholipases, ion channels and lipid kinases.
  Evidence (PMID 22863277; Homo sapiens): To further explore the role of camp signaling in the hippo pathway, we treated cells with forskolin, an activator of adenylyl cyclase that results in cAMP production.

ADCY1 up-regulates the quantity of 3',5'-cyclic AMP (small molecule) by chemical modification.
  Evidence (PMID 15385642; Homo sapiens): Adenylyl cyclases (AC), a family of enzymes that catalyze the synthesis of cyclic AMP, are critical regulators of cellular functions.

ADCY1 up-regulates the activity of PRKACA (indirect).
  Evidence (PMID 27065076; Homo sapiens): Adenylate cyclases (AC) produce cAMP from adenosin-tri-phosphate (ATP). High levels of cytosolic cAMP lead to activation of protein kinase A (PKA)

PRKACA (cAMP-dependent protein kinase catalytic subunit alpha) up-regulates the activity of CREB1 by phosphorylation at Ser119 (EILSRRPsYRKILND).
  Evidence (PMID 8336722; Rattus norvegicus, PC-12 cell): The degree of CREB phosphorylation, assessed with antiserum specific for CREB phosphorylated at Ser-133, correlated with the amount of PKA liberated. The time course of phosphorylation closely paralleled the nuclear entry of the catalytic subun
  Evidence (PMID 15568017; Mus musculus, embryonic cell line): Using a combination of in vitro explant assays, mutant analysis and gene delivery into mouse embryos cultured ex vivo, we demonstrate that adenylyl cyclase signalling via PKA and its target transcription factor CREB are required for WNT-directed myogenic gene expression.
  Evidence (PMID 21902831; Homo sapiens, skeletal muscle): Phosphorylation of CREB by PKA allows it to initiate the transcription of genes that contain a CRE element, two of which are PAX3 and MYF5.
  Evidence (PMID 15568017; Mus musculus, myotome): We demonstrate that adenylyl cyclase signalling via PKA and its target transcription factor CREB are required for Wnt-directed myogenic gene expression.

CREB1 (Cyclic AMP-responsive element-binding protein 1) increases the expression of PPARGC1A by transcriptional regulation.
  Evidence (PMID 11557984; Mus musculus): CREB was found to induce expression of the gluconeogenic programme through the nuclear receptor coactivator PGC-1, which is shown here to be a direct target for CREB regulation in vivo

CREB1 increases the expression of MYOD1 by transcriptional regulation (indirect).
  Evidence (PMID 21902831; Homo sapiens, skeletal muscle): Chen et al. showed that phosphorylated creb is present at high levels in cells of the dermomyotome that express pax3, myod and myf5 and that this phosphorylation is critical for the induction of these genes.

CREB1 increases the expression of FST by transcriptional regulation (indirect).
  Evidence (PMID 15130492; Mus musculus, C2C12 cell): MyoD, CREB, and NFAT Mediate the Transcriptional Activation of the Follistatin Promoter Induced by TSA

MYOD1 (Myoblast determination protein 1) increases the expression of FST by transcriptional regulation (indirect).
  Evidence (PMID 15130492; Mus musculus, C2C12 cell): MyoD, CREB, and NFAT Mediate the Transcriptional Activation of the Follistatin Promoter Induced by TSA

MYOD1 up-regulates Skeletal_muscle_differentiation (phenotype) (indirect).
  Evidence (PMID 8288123; Homo sapiens): The myogenic regulators myod, myogenin, myf5, and mrf4 share -80% amino acid identity within a basic helix-loop-helix (bHLH) motif that mediates dimerization and dna binding. [...] myogenic bHLH proteins form heterodimers with ubiquitous bHLH proteins, known as e proteins, and activate the transcription of muscle-specific genes by binding to the e-box consensus sequence (canntg) in muscle gene promoters and enhancers.

FST (Follistatin) down-regulates the activity of MSTN by binding.
  Evidence (PMID 24627466; Mus musculus): Follistatin (FST) is a member of the tissue growth factor beta family and is a secreted glycoprotein that antagonizes many members of the family, including activin A, growth differentiation factor 11, and myostatin. FST315-deltaHBS-Fc induced improvements in muscle repair after injury/atrophy by modulating the early inflammatory phase allowing for increased macrophage density, and Pax7-positive cells leading to an accelerated restoration of myofibers and muscle function.
  Evidence (PMID 11459935; Mus musculus): Binding of myostatin to Act RIIB could be inhibited by the activin-binding protein follistatin and, at higher concentrations, by the myostatin propeptide. T

PPARGC1A (Peroxisome proliferator-activated receptor gamma coactivator 1-alpha) increases the expression of PPARGC1A by transcriptional regulation (indirect).
  Evidence (PMID 17609368; Homo sapiens, muscle, skeletal muscle): Furthermore, ampk directly phosphorylates pgc-1?, And this phosphorylation mediates an increase in pgc-1? Protein action on the pgc-1? Promoter.

PPARGC1A increases the expression of IGF1 by transcriptional regulation.
  Evidence (PMID 23217713; Mus musculus): PGC-1 alpha specifically induces IGF1 and represses myostatin, and expression of PGC-1a 4 in vitro and in vivo induces robust skeletal muscle hypertrophy

PPARGC1A represses the expression of MSTN by transcriptional regulation.
  Evidence (PMID 23217713; Mus musculus): PGC-1 alpha specifically induces IGF1 and represses myostatin, and expression of PGC-1a 4 in vitro and in vivo induces robust skeletal muscle hypertrophy

Genes: ADCY1, ADRB2, CREB1, FST, GNAS, IGF1, MSTN, MYOD1, PPARGC1A, PRKACA

Pathway: Myofiber: hypertrophy_cAMP
SIGNOR pathway: SIGNOR-MH